iSDY_1059: Intracellular source/sink
Organism: Shigella dysenteriae Sd197
1 reaction.

Boundary reactions, cytosol, both ways: 5,6,7,8-Tetrahydrofolate.